Sphingoids (cpd28188) in ModelSEED biochemistry

formula C3H9NO2R, charge 1; SMILES *[C@@H](O)[C@@H]([NH3+])CO

Synonyms: 2-amino-1,3-dihydroxysphingoid base(1+); LCB; a sphingoid base; a sphingolipid long chain base

MetaCyc Sphingoids; ChEBI 84410

Formed in:
- H2O + H+ + Ceramides <=> Fatty-Acids + Sphingoids (rxn21740, EC 3.5.1.23)
- H2O + a sphingosylphosphocholine <=> H+ + Phosphocholine + Sphingoids (rxn52056)
- H2O + Sphingoid-1-phosphates <=> Phosphate + Sphingoids (rxn55570)
Consumed in:
- ATP + Sphingoids <=> ADP + H+ + Sphingoid-1-phosphates (rxn21743)
- ACYL-COA + Sphingoids <=> CoA + H+ + Ceramides (rxn46200, EC 2.3.1.24)
- C26-CoA + Sphingoids <=> CoA + H+ + an N-acyl-sphingoid base (rxn53496)
- Palmitoyl-CoA + Sphingoids <=> CoA + H+ + an N-hexadecanoyl-sphingoid base (rxn55062)
- strcoa + Sphingoids <=> CoA + H+ + an N-octadecanoyl-sphingoid base (rxn55063)
- C26-CoA + Sphingoids <=> CoA + H+ + an N-(very-long-chain fatty acyl)-sphingoid base (rxn55064)
- C26-CoA + Sphingoids <=> CoA + H+ + an N-(ultra-long-chain-acyl)-sphingoid base (rxn55067)
- Lignoceroyl-CoA + Sphingoids <=> CoA + H+ + an N-tetracosanoyl-sphingoid base (rxn55910)
- strcoa + Sphingoids <=> CoA + H+ + an N-(stearoyl)-sphingoid base (rxn57093)
- Sphingoids + Long-Chain-Acyl-CoAs <=> CoA + H+ + a long-chain ceramide (rxn57551)
- Sphingoids + VERY-LONG-CHAIN-FATTY-ACYL-COA <=> CoA + H+ + a very-long-chain ceramide (rxn58548)
- Palmitoyl-CoA + Sphingoids <=> CoA + H+ + an N-(palmitoyl)-sphingoid base (rxn58900)
- Sphingoids + an ultra-long-chain fatty acyl-CoA <=> CoA + H+ + an ultra-long-chain ceramide (rxn59753)
- Sphingoids + an ultra-long-chain omega-hydroxy fatty acyl-CoA <=> CoA + H+ + an ultra-long-chain omega-hydroxyceramide (rxn60658)